Protein: PRKAA2 (protein kinase AMP-activated catalytic subunit alpha 2)
Species: Sus scrofa
Database: PhosphoSitePlus regulatory sites
Protein type: Autophagy; EC 2.7.11.1; EC 2.7.11.27; EC 2.7.11.31; KINASE; Kinase, protein; Protein kinase, CAMK; Protein kinase, Ser/Thr (non-receptor)
UniProt: Q28948

Modified sites with a known effect (1):
- T172 phosphorylation: SDGEFLRtSCGSPNY | domain Pkinase | process: signaling pathway regulation | note: simvastatin-induced signaling for the closure of K-ATP channel | PMID 23799098
